Griseofulvin
Homo sapiens, Comparative Toxicogenomics Database, MeSH D006118

Griseofulvin results in increased expression of mRNA:
- CYP3A4 (PMID 18505790)
- GJA1 (PMID 23329179)
- KRT18 (PMID 12388748)

Griseofulvin results in increased activity of protein:
- CASP3, CASP9 (PMID 23329179)

Griseofulvin results in decreased expression of mRNA:
- ACE2 (PMID 32808185)

Griseofulvin results in increased expression of protein:
- CYP3A4 (PMID 18505790)

Griseofulvin results in decreased expression of protein:
- SELL (PMID 11367519)

Interactions in context:
- Griseofulvin promotes the reaction [CYP1A2 protein affects the metabolism of Theophylline] (PMID 9029748)
- Griseofulvin results in increased expression of and results in increased localization of GJA1 protein (PMID 23329179)
- Griseofulvin inhibits the reaction [IL1A protein results in increased expression of VCAM1 protein] (PMID 11367519)
- Griseofulvin promotes the reaction [KRT18 protein binds to KRT18 protein] (PMID 12388748)
- KRT18 protein results in decreased susceptibility to Griseofulvin (PMID 8770877)
- Griseofulvin inhibits the reaction [pregna-4,17-diene-3,16-dione results in decreased activity of NR1H4 protein] (PMID 25257666)
- Griseofulvin inhibits the reaction [TNF protein results in increased expression of SELE protein] (PMID 11367519)
- Griseofulvin inhibits the reaction [TNF protein results in increased expression of VCAM1 mRNA] (PMID 11367519)
- Griseofulvin inhibits the reaction [TNF protein results in increased expression of VCAM1 protein] (PMID 11154858, 11367519)
- Paclitaxel inhibits the reaction [Griseofulvin inhibits the reaction [TNF protein results in increased expression of VCAM1 mRNA]] (PMID 11154858)
- Paclitaxel inhibits the reaction [Griseofulvin inhibits the reaction [TNF protein results in increased expression of VCAM1 protein]] (PMID 11154858)

Effects on cell and tissue processes:
- Griseofulvin results in decreased cell population proliferation, in HeLa Cells (PMID 15985553)
- Griseofulvin results in decreased mitotic cell cycle, in HeLa Cells (PMID 15985553)
